Pathway figure: PPN cell types manifesting P/Q-type channels only, N-type channels only, or N- and P/Q-type channels
Paper: Pedunculopontine arousal system physiology – Implications for insomnia. Edgar Garcia-Rill, et al. Sleep Sci. 2015 Apr-Jun;8(2):92-99. PMC4608886, F2

Caption: PPN cell types manifesting P/Q-type channels only, N-type channels only, or N- and P/Q-type channels. PPN cells with only P/Q-type calcium channels numbered 20%, and are assumed to be “Wake-on” and modulated by CaMKII. PPN cells with both N- and P/Q-type calcium channels numbered 50%, and are assumed to be Wake/REM-on” and modulated by both CaMKII and cAMP/PKA metabolic pathways. PPN cells with only N-type calcium channels numbered 30%, and are assumed to be “REM-on” and modulated by the cAMP/PKA pathway. P/Q-only and N+P/Q cells thus are expected to be active during waking, while N-only and N+P/Q cells are active during REM sleep.
